MNXR155790: Dihydroceramide Transport, Endoplasmatic Reticulum

Reaction: Dihydroceramide (homo sapiens) (MNXM1108385) [side 1] = Dihydroceramide (homo sapiens) (MNXM1108385) [side 2]
Mass and charge balanced. Transport between compartments.
Compounds:
- Dihydroceramide (homo sapiens) (MNXM1108385; biggM:dhcrm_hs), C19H38NO3*, charge 0, SMILES [*]C(=O)N[C@@H](CO)[C@H](O)CCCCCCCCCCCCCCC

The same reaction in each source database:
- BiGG DHCRMter (Dihydroceramide Transport, Endoplasmatic Reticulum): Dihydroceramide (homo sapiens) [endoplasmic reticulum] = Dihydroceramide (homo sapiens) [cytosol]
- BiGG DHCRMtg (Dihydroceramide Transport, Golgi Apparatus): Dihydroceramide (homo sapiens) [Golgi] = Dihydroceramide (homo sapiens) [cytosol]
